# SPAG8 (sperm associated antigen 8)

Organism: Homo sapiens
Source: CollecTRI2
Regulator class: candidate transcription cofactor
Content: signed links from curated resources and from text mining of abstracts (ExTRI2); counts in brackets are statements of an increase or a decrease

Activated targets (1):
- CREM (cAMP responsive element modulator): ExTRI2; PMID 20488182

Repressed targets (2):
- CXCL8 (C-X-C motif chemokine ligand 8): ExTRI2; PMID 24055708
- IL6 (interleukin 6): ExTRI2; PMID 24055708
